Organism: Escherichia coli K-12 MG1655
EC: 2.4.99.28
General function: regulation of cell shape
Specific function: Essential cell division protein. Transports lipid-linked peptidoglycan precursors from the inner to the outer leaflet of the cytoplasmic membrane. Required for localization of FtsI. May play a role in the stabilization of the FtsZ ring during cell division.

## Gene Ontology
Function: cell division; cell division site; cell wall organization; FtsZ-dependent cytokinesis; integral component of plasma membrane; lipid-linked peptidoglycan transport; lipid-linked peptidoglycan transporter activity; peptidoglycan biosynthetic process; regulation of cell shape

Protein: Lipid II flippase FtsW (ftsW, b0089, UniProt P0ABG4)